Graphical abstract
Calcineurin inhibitors exacerbate coronary arteritis via the MyD88 signalling pathway in a murine model of Kawasaki disease. K. Murata, et al. Clin Exp Immunol. 2017 Oct;190(1):54-67. PMC5588765, F8

Graphical abstract. A nucleotide‐binding oligomerization domain‐containing protein 1 (NOD1) ligand, FK565, activates vascular cells, which produce large amounts of chemokines. Chemokine receptor‐expressing monocytes in the peripheral blood are recruited to FK565‐activated vascular cells. This process subsequently induces the differentiation of the monocytes into cardiac macrophages, which play a pivotal role in the pathogenesis of acute coronary arteritis. Calcineurin inhibitors exacerbate NOD1‐mediated coronary arteritis in a dose‐dependent manner in a murine model of Kawasaki disease through the activation of vascular cells and macrophages via the myeloid differentiation primary response gene 88 (MyD88) pathway. [Colour figure can be viewed at wileyonlinelibrary.com]

Text mining of the figure suggests these Homo sapiens genes: NOD1, PPP3R1, PPP3R2, MYD88, PPP3CB, PPP3CA, PPP3CC
